Complex: ATP8B4-CDC50A P4-ATPase complex
Organism: Homo sapiens
Complex Portal accession: CPX-6305
Also called: ATP8B4-CDC50A flippase complex; Class 1b flippase complex
Assembly: Heterodimer

A membrane pump which actively translocates, or flips, phospholipids across cell membranes from the exoplasmic to the cytoplasmic leaflet of the lipid bilayer. This generates and maintains membrane lipid asymmetry, a property essential for a wide variety of cellular processes such as vesicle budding and intracellular vesicle trafficking. Transport is accomplished by cyclic changes between two main enzyme conformations, during which the ATP8B4 ATPase is phosphorylated by ATP at a conserved aspartate residue (Asp-392) and subsequently dephosphorylated. CDC50 proteins are required for transport of P4‐ATPases from the endoplasmic reticulum to their final destinations and may also affect the catalytic cycle of the complex.

Properties: ATP-dependent phosphorylation induces a large rotational movement of the actuator domain of the ATPase around the phosphorylation site in the phosphorylation domain. This is accompanied by lateral shifts of the first and second transmembrane helices, thereby allowing phospholipid binding. The phospholipid head group passes through the hydrophilic cleft, while the acyl chain is exposed toward the lipid environment.

Gene Ontology: plasma membrane (GO:0005886); flippase activity (GO:0140327); ATP binding (GO:0005524); ATPase activity (GO:0016887); phospholipid-translocating ATPase complex (GO:1990531)

Components:
- ATP8B4 (Probable phospholipid-transporting ATPase IM, UniProt Q8TF62), 1 copy
- CDC50A (Cell cycle control protein 50A, UniProt Q9NV96), 1 copy

EC: 7.6.2.1
Rhea reactions: RHEA:38567
Evidence: physical interaction evidence used in manual assertion (ECO:0000353); intact:EBI-9527124
References: PMID 27458383, PMID 20961850, PMID 30509129, PMID 26567335, PMID 25315773